ANKRD24 (ankyrin repeat domain 24)
Signalling relations curated in SPIKE. Organism: Homo sapiens.

Interacts with: CCR5 (Y2H) [PMID 17145710]; UNC119 (Y2H) [PMID 16169070, 17145710]; EEF1A1 (Y2H) [PMID 16169070]; RIF1 (Y2H) [PMID 17145710]; PACSIN1 (Y2H) [PMID 20936779]; LRIF1 (Y2H) [PMID 16169070]